Pathway: N-acetylmuramate degradation
Organism: Histophilus somni (strain 129Pt) (Haemophilus somnus)

Class: Amino-sugar metabolism

Member: N-acetylmuramic acid 6-phosphate etherase, gene murQ (HS_0335), UniProt Q0I1F8, EC 4.2.1.126
  N-acetyl-D-muramate 6-phosphate + H2O = N-acetyl-D-glucosamine 6-phosphate + (R)-lactate [RHEA:26410]
  Function: Specifically catalyzes the cleavage of the D-lactyl ether substituent of MurNAc 6-phosphate, producing GlcNAc 6-phosphate and D-lactate. Together with AnmK, is also required for the utilization of anhydro-N-acetylmuramic acid (anhMurNAc) either imported from the medium or derived from its own cell wall murein, and thus plays a role in cell wall recycling.
  Evidence for the pathway: by sequence model
